Organism: Murid herpesvirus 4 (MuHV-4) (Murine gammaherpesvirus 68)
Source: UbiBrowser, known E3 ligase substrates

Substrates (2):
- H2-D1: PMID 22199232
- H2-K1: PMID 22199232

E3 family: Other
E3 ubiquitin ligase: K3
